Relations of Homo sapiens ADCK2 in Comparative Toxicogenomics Database, through Pathway Commons
Pathway Commons computed the links between genes from records about chemicals. Many just mean that two genes share a chemical or a treatment in the cited papers.

ADCK2 has its expression controlled by NOG [PMID 27188386].
ADCK2 is affected by 5-aza-2'-deoxycytidine [PMID 23300844]; Arsenic [PMID 25304211]; N(alpha)-methyl-L-tryptophan [PMID 31054353]; aflatoxin B1 [PMID 22100608, 27153756]; aristolochic acid A [PMID 33212167]; benzo[a]pyrene [PMID 26238291, 27901495]; cisplatin [PMID 23300844]; dorsomorphin [PMID 27188386]; doxorubicin [PMID 29803840]; entinostat [PMID 27188386]; lead(0) [PMID 28903495]; nickel sulfate [PMID 22714537]; paracetamol [PMID 21420995, 22230336, 26690555, 33387578]; silicon dioxide [PMID 25351596]; sodium arsenite [PMID 20371982, 21297353]; trichostatin A [PMID 24935251]; valproic acid [PMID 19136453, 23179753, 24383497, 24935251, 25064622, 25979313 and 4 more].